Compound: Norbelladine
KEGG compound C16701

[Properties]
Formula: C15H17NO3
Exact mass: 259.1208
Mol weight: 259.30

[Reactions]
Norbelladine + S-Adenosyl-L-methionine <=> 4'-O-Methylnorbelladine + S-Adenosyl-L-homocysteine (R08437, EC 2.1.1.336)
Norcraugsodine + NADPH + H+ <=> Norbelladine + NADP+ (R11751, EC 1.4.1.-)

[Pathways]
Isoquinoline alkaloid biosynthesis (map00950)
Biosynthesis of alkaloids derived from shikimate pathway (map01063)
Biosynthesis of secondary metabolites (map01110)

[Cross-references]
PubChem: 96023225
ChEBI: 80666
NIKKAJI: J2.395.942I
